Reaction: De-Fuc form of PA6 (w/o peptide linkage) [side 1] = De-Fuc form of PA6 (w/o peptide linkage) [side 2]
Mass and charge balanced. Transport between compartments.
Compounds:
- De-Fuc form of PA6 (w/o peptide linkage) (MNXM8517; biggM:s2l2n2m2m)

The same reaction in each source database:
- BiGG: De-Fuc form of PA6 (w/o peptide linkage) [model boundary] = De-Fuc form of PA6 (w/o peptide linkage) [extracellular]
- BiGG: De-Fuc form of PA6 (w/o peptide linkage) [cytosol] = De-Fuc form of PA6 (w/o peptide linkage) [extracellular]
- BiGG: De-Fuc form of PA6 (w/o peptide linkage) [lysosome] = De-Fuc form of PA6 (w/o peptide linkage) [cytosol]

Names: Exchange of De-Fuc Form of Pa6 (W/O Peptide Linkage); De-Fuc Form of Pa6 (W/O Peptide Linkage) Transport, Lysosome to Extracellular; Transport of De-Fuc Form of Pa6, Lysosomal

Source identifiers: BiGG EX_s2l2n2m2m_e, BiGG S2L2N2M2Mt, BiGG S2L2N2M2Mtl
MetaNetX MNXR157088
